MNXR170708: poly(3-hydroxybutyrate) depolymerase

Reaction: [(3R)-hydroxybutanoate](n) (MNXM1088902) + H2O (WATER) = [(3R)-hydroxybutanoate](n-2) (MNXM1088910) + (3R)-hydroxybutanoate dimer (MNXM3406)
Not balanced or not checked.
Compounds:
- [(3R)-hydroxybutanoate](n) (MNXM1088902; rheaP:14464)
- H2O (WATER; mnx:WATER), H2O, charge 0, SMILES [H]O[H]
- [(3R)-hydroxybutanoate](n-2) (MNXM1088910; rheaP:14519)
- (3R)-hydroxybutanoate dimer (MNXM3406; chebi:10979), C8H13O5, charge -1, SMILES C[C@H](CC(=O)[O-])OC(=O)C[C@@H](C)O
EC numbers: 3.1.1.75 (poly(3-hydroxybutyrate) depolymerase)

The same reaction in each source database:
- Rhea 56392: [(3R)-hydroxybutanoate](n) + H2O = [(3R)-hydroxybutanoate](n-2) + (3R)-hydroxybutanoate dimer + H(+)
